RHEA:15033: pyridoxine 4-oxidase

Enzyme classification: EC 1.1.3.12, pyridoxine 4-oxidase
Equation: pyridoxine + O2 = pyridoxal + H2O2
Left side:
- pyridoxine: CHEBI:16709; formula C8H11NO3, charge 0; SMILES Cc1ncc(CO)c(CO)c1O
- O2 [dioxygen]: CHEBI:15379; formula O2, charge 0; SMILES O=O
Right side:
- pyridoxal: CHEBI:17310; formula C8H9NO3, charge 0; SMILES Cc1ncc(CO)c(C=O)c1O
- H2O2 [hydrogen peroxide]: CHEBI:16240; formula H2O2, charge 0; SMILES OO
Reaction SMILES (left to right): CC1=C(O)C(CO)=C(CO)C=N1.O=O>>[H]C(=O)C1=C(CO)C=NC(C)=C1O.[H]OO[H]
Status: approved, chemically balanced.
Gene Ontology function: GO:0050237 pyridoxine 4-oxidase activity
Cross-references: MetaCyc PYRIDOXINE-4-OXIDASE-RXN; KEGG R01711

Enzymes curated in Swiss-Prot (1 proteins, 1 organisms):
- Microbacterium luteolum (Aureobacterium luteolum): pno, Pyridoxine 4-oxidase (Q9AJD6)

Literature: PMID:12092811
